# FSHR-GNAS-PKA signaling pathway
KEGG network element N00922, Homo sapiens
Type: Reference

[Definition]
(CGA+FSHB) -> FSHR -> GNAS -> ADCY -> cAMP -> PKA

[Steps]
1) (CGA+FSHB) activates FSHR.
2) FSHR activates GNAS.
3) GNAS activates ADCY (ADCY1, ADCY2, ADCY3, ADCY4, ADCY5, ADCY6, ADCY7, ADCY8, ADCY9).
4) ADCY leads to cAMP (3', 5'-Cyclic AMP).
5) cAMP activates PKA (PRKACA+PRKACB+PRKACG).

[Metabolites]
* 3',5'-Cyclic AMP (C00575)

[Genes]
* CGA; glycoprotein hormones, alpha polypeptide (GeneID 1081)
* FSHB; follicle stimulating hormone subunit beta (GeneID 2488)
* FSHR; follicle stimulating hormone receptor (GeneID 2492)
* GNAS; GNAS complex locus (GeneID 2778)
* ADCY1; adenylate cyclase 1 (GeneID 107)
* ADCY2; adenylate cyclase 2 (GeneID 108)
* ADCY3; adenylate cyclase 3 (GeneID 109)
* ADCY4; adenylate cyclase 4 (GeneID 196883)
* ADCY5; adenylate cyclase 5 (GeneID 111)
* ADCY6; adenylate cyclase 6 (GeneID 112)
* ADCY7; adenylate cyclase 7 (GeneID 113)
* ADCY8; adenylate cyclase 8 (GeneID 114)
* ADCY9; adenylate cyclase 9 (GeneID 115)
* PRKACA; protein kinase cAMP-activated catalytic subunit alpha (GeneID 5566)
* PRKACB; protein kinase cAMP-activated catalytic subunit beta (GeneID 5567)
* PRKACG; protein kinase cAMP-activated catalytic subunit gamma (GeneID 5568)

[Network maps]
* KISS1-GnRH-LH/FSH-E2 signaling (nt06323)

[Pathways]
* cAMP signaling pathway (hsa04024)

[References]
* Amory JK and Bremner W. Endocrine regulation of testicular function in men: implications for contraceptive development. Mol Cell Endocrinol 182:175-9 (2001) doi:10.1016/s0303-7207(01)00562-7
* Walker WH and Cheng J. FSH and testosterone signaling in Sertoli cells. Reproduction 130:15-28 (2005) doi:10.1530/rep.1.00358
* Loss ES et al. Rapid signaling responses in Sertoli cell membranes induced by follicle stimulating hormone and testosterone: calcium inflow and electrophysiological changes. Life Sci 89:577-83 (2011) doi:10.1016/j.lfs.2011.05.017
